Curated chemical-gene interactions, Comparative Toxicogenomics Database
Organism: Carassius auratus

Interactions in context:
- the compound inhibits the reaction [3,4,3',4'-tetrachlorobiphenyl results in increased expression of CYP1A protein] (PMID 24487124)

Compound: geldanamycin (MeSH C001277)
